ribose-phosphate pyrophosphokinase

Organism: Saccharomyces cerevisiae S288C

Subunits
Ribose-phosphate pyrophosphokinase 1 (PRS1, UniProt P32895), EC 2.7.6.1. 5-phosphoribose 1-diphosphate synthase involved in nucleotide, histidine, and tryptophan biosynthesis. Active in heteromultimeric complexes with other 5-phosphoribose 1-diphosphate synthases (PRS2, PRS3, PRS4 and PRS5).
Ribose-phosphate pyrophosphokinase 2 (PRS2, UniProt P38620), EC 2.7.6.1. 5-phosphoribose 1-diphosphate synthase involved in nucleotide, histidine, and tryptophan biosynthesis. Active in heteromultimeric complexes with other 5-phosphoribose 1-diphosphate synthases (PRS2, PRS3, PRS4 and PRS5).
Ribose-phosphate pyrophosphokinase 3 (PRS3, UniProt P38689), EC 2.7.6.1. 5-phosphoribose 1-diphosphate synthase involved in nucleotide, histidine, and tryptophan biosynthesis. Active in heteromultimeric complexes with other 5-phosphoribose 1-diphosphate synthases (PRS2, PRS3, PRS4 and PRS5).
Ribose-phosphate pyrophosphokinase 4 (PRS4, UniProt P38063), EC 2.7.6.1. 5-phosphoribose 1-diphosphate synthase involved in nucleotide, histidine, and tryptophan biosynthesis. Active in heteromultimeric complexes with other 5-phosphoribose 1-diphosphate synthases (PRS2, PRS3, PRS4 and PRS5).
Ribose-phosphate pyrophosphokinase 5 (PRS5, UniProt Q12265), EC 2.7.6.1. 5-phosphoribose 1-diphosphate synthase involved in nucleotide, histidine, and tryptophan biosynthesis. Active in heteromultimeric complexes with other 5-phosphoribose 1-diphosphate synthases (PRS2, PRS3, PRS4 and PRS5).

Reactions catalysed
D-Ribose 5-phosphate + Adenosine triphosphate => Adenosine monophosphate + Hydrogen Ion + Phosphoribosyl pyrophosphate